Lipoic acid metabolism

9 reactions in ModelSEED biochemistry, ordered through shared intermediates.

1. octanoyl-[acp]:protein N6-octanoyltransferase (rxn07580): Octanoyl-ACP + Apoprotein <=> H+ + ACP + Protein N6-(octanoyl)lysine. EC 2.3.1.181
2. protein N6-(octanoyl)lysine:sulfur sulfurtransferase (rxn14033): 2 S-Adenosyl-L-methionine + 2 S + Protein N6-(octanoyl)lysine <=> 2 L-Methionine + 2 5'-Deoxyadenosine + Protein N6-(lipoyl)lysine. EC 2.8.1.8
3. octanoyl-[acp]:sulfur sulfurtransferase (rxn07582): 2 S-Adenosyl-L-methionine + 2 S + Octanoyl-ACP <=> 2 L-Methionine + 2 5'-Deoxyadenosine + Lipoyl-ACP. EC 2.8.1.8
4. lipoyl-[acp]:protein N6-lipoyltransferase (rxn07583): Lipoyl-ACP + Apoprotein <=> H+ + ACP + Protein N6-(lipoyl)lysine. EC 2.3.1.181
5. ATP:lipoate adenylyltransferase (rxn07584): ATP + H+ + Lipoate <=> PPi + Lipoyl-AMP. EC 2.7.7.63
6. R07771 (rxn07585): Lipoyl-AMP + Apoprotein <=> AMP + 2 H+ + Protein N6-(lipoyl)lysine. EC 2.7.7.63
7. ATP:lipoate adenylyltransferase (rxn15699): ATP + H+ + (R)-Lipoic acid <=> PPi + Lipoyl-AMP. EC 2.7.7.63
8. octanoyl-[acp]:sulfur sulfurtransferase (rxn39857): 2 S-Adenosyl-L-methionine + Octanoyl-ACP + 2 S-donor <=> 2 L-Methionine + 2 5'-Deoxyadenosine + Lipoyl-ACP
9. protein N6-(octanoyl)lysine:sulfur sulfurtransferase (rxn39856): 2 S-Adenosyl-L-methionine + Protein N6-(octanoyl)lysine + 2 S-donor <=> 2 L-Methionine + 2 5'-Deoxyadenosine + Protein N6-(lipoyl)lysine